Reaction: two adjacent pyrimidine nucleosides in DNA (MNXM11419) = a (6-4) photoproduct (in DNA) (MNXM9431)
Not balanced or not checked.

The same reaction in each source database:
- ModelSEED: (6-4) photoproduct (in DNA) = DNA-Adjacent-Pyrimidines

Names: (6-4)DNA photolyase; (6-4) PHR; (6-4) photoproduct pyrimidine-lyase; At64PHR; DNA photolyase; H64PRH; NF-10; OtCPF1; PL-(6-4); RXN-10771.c; phr (6-4)
EC numbers: 4.1.99.13 ((6-4)DNA photolyase)
Source identifiers: ModelSEED rxn21110
MetaNetX MNXR175825
